[Heparan sulfate]-glucosamine
KEGG compound C22549

[Properties]
Formula: C12H16NO11R2(R1)3

[Reactions]
3'-Phosphoadenylyl sulfate + [Heparan sulfate]-glucosamine <=> Adenosine 3',5'-bisphosphate + [Heparan sulfate]-glucosamine 3-sulfate (R05798, EC 2.8.2.23, 2.8.2.29)

[Comment]
Generic compound in reaction hierarchy
The disaccharide repeating unit is shown here.
R = linear heparan sulfate (HS) chain
R1 = SO3H or H

[Cross-references]
PubChem: 497619908
